MNXR194419: reaction in the MetaNetX namespace

Reaction: a 5'-end phospho-guanosine in mRNA (MNXM1091137) + N(2),N(2),N(7)-trimethyl-GDP (MNXM1119498) = a 5'-end (N(2),N(2),N(7)-trimethyl 5'-triphosphoguanosine)-guanosine in mRNA (MNXM1135021) + H2O (WATER)
Not balanced or not checked.

The same reaction in each source database:
- Rhea 65364: a 5'-end (N(2),N(2),N(7)-trimethyl 5'-triphosphoguanosine)-guanosine in mRNA + H2O = a 5'-end phospho-guanosine in mRNA + N(2),N(2),N(7)-trimethyl-GDP + 2 H(+)
